Compound: 16alpha,17alpha-Epoxy-3,20-dioxopregn-4-en-21-yl acetate
KEGG compound C14651
Also called: 16,17-Epoxydeoxycorticosterone acetate

Properties:
* Formula: C23H30O5
* Exact mass: 386.2093
* Mol weight: 386.4813

Cross-references:
* CAS: 21853-83-8
* PubChem: 17395651
* ChEBI: 34170
* NIKKAJI: J225.462J
